Cholestanol
Danio rerio, Comparative Toxicogenomics Database, MeSH D004083

Interactions in context:
- SULT3ST2 protein results in increased sulfation of Cholestanol (PMID 21839837)
- SULT3ST3 protein results in increased sulfation of Cholestanol (PMID 21839837)
